Ube2m: innate immunity interactions
Curated in InnateDB. Organism: Mus musculus.

Eed interacts with Ube2m (physical association). coimmunoprecipitation, stem cell, embryo, PMID 24457600; affinity chromatography technology, PMID 24457600